Tetrahydrofolate biosynthesis in Escherichia coli (strain K12)

Class: Cofactor biosynthesis

Sub-pathway: 2-amino-4-hydroxy-6-hydroxymethyl-7,8-dihydropteridine diphosphate from 7,8-dihydroneopterin triphosphate
Step 3 of 4: Dihydroneopterin aldolase, gene folB (b3058), UniProt P0AC16, EC 4.1.2.25, 5.1.99.8
  7,8-dihydroneopterin = 6-hydroxymethyl-7,8-dihydropterin + glycolaldehyde [RHEA:10540] PMID:9651328
  7,8-dihydroneopterin = 7,8-dihydromonapterin [RHEA:45328] PMID:9651328
  Function: Catalyzes the conversion of 7,8-dihydroneopterin to 6-hydroxymethyl-7,8-dihydropterin. Can use L-threo-dihydroneopterin and D-erythro-dihydroneopterin as substrates for the formation of 6-hydroxymethyldihydropterin, but it can also catalyze the epimerization of carbon 2' of dihydroneopterin to dihydromonapterin at appreciable velocity.
Step 4 of 4: 2-amino-4-hydroxy-6-hydroxymethyldihydropteridine pyrophosphokinase, gene folK (b0142), UniProt P26281, EC 2.7.6.3
  6-hydroxymethyl-7,8-dihydropterin + ATP => (7,8-dihydropterin-6-yl)methyl diphosphate + AMP + H(+) [RHEA:11412] PMID:1325970
  Evidence for the pathway: curator inference (PMID:1325970)

Sub-pathway: 4-aminobenzoate from chorismate
Step 1 of 2: Aminodeoxychorismate synthase component 2, gene pabA (b3360), UniProt P00903, EC 2.6.1.85
  chorismate + L-glutamine => 4-amino-4-deoxychorismate + L-glutamate [RHEA:11672] PMID:7592344, PMID:4914080
  Regulation: Inhibited by 6-diazo-5-oxo-L-norleucine (DON). The inhibition is competitive with glutamine, but uncompetitive with chorismate.
  Function: Part of a heterodimeric complex that catalyzes the two-step biosynthesis of 4-amino-4-deoxychorismate (ADC), a precursor of p-aminobenzoate (PABA) and tetrahydrofolate. In the first step, a glutamine amidotransferase (PabA) generates ammonia as a substrate that, along with chorismate, is used in the second step, catalyzed by aminodeoxychorismate synthase (PabB) to produce ADC. PabA converts glutamine into glutamate only in the presence of stoichiometric amounts of PabB.
Step 1 of 2: Aminodeoxychorismate synthase component 1, gene pabB (b1812), UniProt P05041, EC 2.6.1.85
  chorismate + L-glutamine = 4-amino-4-deoxychorismate + L-glutamate [RHEA:11672] PMID:16605270, PMID:2251281
  Cofactors: Mg(2+)
  Regulation: Inhibited by 6-diazo-5-oxo-L-norleucine (DON). The inhibition is competitive with glutamine but uncompetitive with chorismate. Also inhibited by 2-fluorochorismate.
Step 2 of 2: Aminodeoxychorismate lyase, gene pabC (b1096), UniProt P28305, EC 4.1.3.38
  4-amino-4-deoxychorismate = 4-aminobenzoate + pyruvate + H(+) [RHEA:16201] PMID:2251281
  Cofactors: pyridoxal 5'-phosphate

Sub-pathway: 7,8-dihydrofolate from 2-amino-4-hydroxy-6-hydroxymethyl-7,8-dihydropteridine diphosphate and 4-aminobenzoate
Step 1 of 2: Dihydropteroate synthase, gene folP (b3177), UniProt P0AC13, EC 2.5.1.15
  (7,8-dihydropterin-6-yl)methyl diphosphate + 4-aminobenzoate = 7,8-dihydropteroate + diphosphate [RHEA:19949] PMID:368012, PMID:37419898, PMID:4304228
  Cofactors: Mg(2+)
  Regulation: Sulfonamide drugs, for example sulfamethoxazole, act as competitive inhibitors of dihydropteroate synthase activity (PubMed:37419898). Inhibited by 8-mercaptoguanine (8MG) derivatives (PubMed:29171692).
  Function: Catalyzes the condensation of para-aminobenzoate (pABA) with 6-hydroxymethyl-7,8-dihydropterin diphosphate (DHPt-PP) to form 7,8-dihydropteroate (H2Pte), the immediate precursor of folate derivatives.
Step 2 of 2: Dihydrofolate synthase/folylpolyglutamate synthase, gene folC (b2315), UniProt P08192, EC 6.3.2.12, 6.3.2.17
  7,8-dihydropteroate + L-glutamate + ATP = 7,8-dihydrofolate + ADP + phosphate + H(+) [RHEA:23584] PMID:18232714, PMID:1989505, PMID:2985605
  (6S)-5,6,7,8-tetrahydrofolyl-(gamma-L-Glu)(n) + L-glutamate + ATP = (6S)-5,6,7,8-tetrahydrofolyl-(gamma-L-Glu)(n+1) + ADP + phosphate + H(+) [RHEA:10580] PMID:18232714
  10-formyltetrahydrofolyl-(gamma-L-Glu)(n) + L-glutamate + ATP = 10-formyltetrahydrofolyl-(gamma-L-Glu)(n+1) + ADP + phosphate + H(+) [RHEA:51904] PMID:1989505, PMID:2985605
  (6R)-5,10-methylenetetrahydrofolyl-(gamma-L-Glu)(n) + L-glutamate + ATP = (6R)-5,10-methylenetetrahydrofolyl-(gamma-L-Glu)(n+1) + ADP + phosphate + H(+) [RHEA:51912] PMID:18232714
  Cofactors: Mg(2+)
  Evidence for the pathway: curator inference (PMID:2985605)

Sub-pathway: 5,6,7,8-tetrahydrofolate from 7,8-dihydrofolate
Step 1 of 1: Dihydrofolate reductase, gene folA (b0048), UniProt P0ABQ4, EC 1.5.1.3
  (6S)-5,6,7,8-tetrahydrofolate + NADP(+) = 7,8-dihydrofolate + NADPH + H(+) [RHEA:15009] PMID:16510443
